Human mitochondrial oxidative capacity is acutely impaired following burn trauma
Human mitochondrial oxidative capacity is acutely impaired following burn trauma. Melanie G. Cree, et al. Am J Surg. ;196(2):234-239. PMC3480314, Figure 2

A representation of a muscle cell is shown. Glucose and FFA are broken down in the cytosol to pyruvate and fatty acyl CoA, respectively. Pyruvate can then cross the mitochondrial membranes, and is converted to acyl CoA via pyruvate dehydrogenase. Fatty Acyl CoA is transferred across the outer mitochondrial membrane via carnitine palmatyl transferase-1 (CPT-1) and becomes fatty acyl carnitine that is then transferred across CPT-2 and return to fatty acyl CoA. Fatty acyl CoA is a substrate for β-HAD, which breaks off acyl groups to form acetyl CoA. Acetyl CoA enters the tricarboxcylic acid cycle (TCA) and produces multiple metabolites which enter the electron transport chain of 4 key cytochromes to form protons. The protons are then used by ATP-ase to charge ADP into ATP via coupled respiration, or are transferred by uncoupling protein -1 to produce heat, via uncoupled oxidation.
